# phosphatidylcholine:retinol-(cellular-retinol-binding-protein) O-acyltransferase
KEGG reaction R04514

Equation
Phosphatidylcholine + Retinol-(cellular-retinol-binding-protein) <=> 2-Acyl-sn-glycero-3-phosphocholine + Retinyl-ester-(cellular-retinol-binding-protein)

Compounds
- Phosphatidylcholine (C00157, C10H18NO8PR2)
- 2-Acyl-sn-glycero-3-phosphocholine (C04233, C9H20NO7PR)
- Retinyl-ester-(cellular-retinol-binding-protein) (C04680)
- Retinol-(cellular-retinol-binding-protein) (C17276, C20H30O)

Substrate-product pairs
- Phosphatidylcholine / 2-Acyl-sn-glycero-3-phosphocholine (RC00041)
- Retinyl-ester-(cellular-retinol-binding-protein) / Retinol-(cellular-retinol-binding-protein) (RC00041)

Enzymes
- phosphatidylcholine---retinol O-acyltransferase (EC 2.3.1.135)

Comment
- general reaction (see R08387 and R08389)

Cross-references
- RHEA: 17472
